NO/cGMP and calcium signaling in osteoblast mechanotransduction
Type II cGMP-dependent Protein Kinase Mediates Osteoblast  Mechanotransduction. Hema Rangaswami, et al. J Biol Chem. 2009 May 29;284(22):14796-14808. PMC2685661, FIGURE 10

NO/cGMP and calcium signaling in osteoblast mechanotransduction. Osteoblast exposure to fluid shear stress leads to a rapid increase in intracellular calcium through activation of mechanosensitive and voltage-gated calcium channels (MSCC and VGCC, respectively), and possibly through calcium release from intracellular stores (, , , , ). An initial burst of NO synthesis may require calcium activation of NO synthase (NOS), but sustained NO synthesis is calcium-independent and may involve activation of NO synthase by phosphorylation (, ). NO activates sGC and the resulting cGMP activates membrane-bound PKG II, which phosphorylates substrates leading to activation of the MEK/Erk pathway. The MEK/Erk pathway increases transcription of c-fos, fra-1, fra-2, and fosB/ΔfosB through the following: (i) RSK-mediated phosphorylation and activation of the CREB; (ii) direct phosphorylation of Elk that forms a complex with and activates serum-response factor (SRF); and (iii) recruitment of AP-1 (Fos/Jun) complexes to the promoters (). Calcium activates the MEK/Erk pathway through Ras/Raf activation of MEK, and can directly activate CREB through calmodulin-dependent protein kinase (CamK) (). Inhibitors used in this study are indicated in gray. BAPTA-AM, 1,2-bis(2-aminophenoxy)ethane-N,N,N′,N′-tetraacetic acid.

Automatic matches of the figure's words to Homo sapiens gene names (unchecked): TAP1, SRF, FOSB
